Ligand: GLS+SLC17A7
Organism: Homo sapiens

Receptors in cell-cell communication lists:
GRIA1 (Glutamate receptor 1): listed by OmniPath ligrecextra; PMID 24155668, 14612154
GRIA2 (Glutamate receptor 2): listed by OmniPath ligrecextra; PMID 24155668, 14612154
GRIA3 (Glutamate receptor 3): listed by OmniPath ligrecextra; PMID 24155668, 14612154
GRIA4 (Glutamate receptor 4): listed by OmniPath ligrecextra; PMID 24155668, 14612154
GRIK1 (Glutamate receptor ionotropic, kainate 1): listed by OmniPath ligrecextra; PMID 24155668, 14612154
GRIK1+GRIK4: listed by OmniPath ligrecextra; PMID 31776169, 32594024, 24155668
GRIK1+GRIK5: listed by OmniPath ligrecextra; PMID 31776169, 32594024, 24155668
GRIK2 (Glutamate receptor ionotropic, kainate 2): listed by OmniPath ligrecextra; PMID 24155668, 14612154
GRIK2+GRIK4: listed by OmniPath ligrecextra; PMID 31776169, 32594024, 24155668
GRIK2+GRIK5: listed by OmniPath ligrecextra; PMID 31776169, 32594024, 24155668
GRIK3 (Glutamate receptor ionotropic, kainate 3): listed by OmniPath ligrecextra; PMID 24155668, 14612154
GRIK3+GRIK4: listed by OmniPath ligrecextra; PMID 31776169, 32594024, 24155668
GRIK3+GRIK5: listed by OmniPath ligrecextra; PMID 31776169, 32594024, 24155668
GRIN1+GRIN2A: listed by OmniPath ligrecextra; PMID 31776169, 32594024, 24155668
GRIN1+GRIN2B: listed by OmniPath ligrecextra; PMID 31776169, 32594024, 24155668
GRIN1+GRIN2C: listed by OmniPath ligrecextra; PMID 31776169, 32594024, 24155668
GRIN1+GRIN2D: listed by OmniPath ligrecextra; PMID 31776169, 32594024, 24155668
GRM1 (Metabotropic glutamate receptor 1): listed by OmniPath ligrecextra; PMID 24155668, 14612154
GRM2 (Metabotropic glutamate receptor 2): listed by OmniPath ligrecextra; PMID 24155668, 14612154
GRM3 (Metabotropic glutamate receptor 3): listed by OmniPath ligrecextra; PMID 24155668, 14612154
GRM4 (Metabotropic glutamate receptor 4): listed by OmniPath ligrecextra; PMID 24155668, 14612154
GRM5 (Metabotropic glutamate receptor 5): listed by OmniPath ligrecextra; PMID 24155668, 14612154
GRM6 (Metabotropic glutamate receptor 6): listed by OmniPath ligrecextra; PMID 24155668, 14612154
GRM7 (Metabotropic glutamate receptor 7): listed by OmniPath ligrecextra; PMID 24155668, 14612154
GRM8 (Metabotropic glutamate receptor 8): listed by OmniPath ligrecextra; PMID 24155668, 14612154